Polyprenyl diphosphate (cpd03476) in ModelSEED biochemistry

formula C10H18O7P2, charge -2, mass 244.0

Synonyms: Polyisopentenyldiphosphate; Polyisopentenylpyrophosphate; all-trans-Polyprenyl diphosphate; trans-Polyisopentenyldiphosphate

KEGG C05847

Consumed in:
- 4-Hydroxybenzoate [outside] + Polyprenyl diphosphate [inside] <=> PPi [inside] + H+ [inside] + 4-Hydroxy-3-polyprenylbenzoate [outside] (rxn06833, EC 2.5.1.39)
- 4-Hydroxybenzoate + Polyprenyl diphosphate <=> PPi + H+ + 4-Hydroxy-3-polyprenylbenzoate (rxn11643, EC 2.5.1.-, 2.5.1.39)
- 1-4-Dihydroxy-2-naphthoate + Polyprenyl diphosphate <=> CO2 + PPi + Demethylmenaquinol (rxn40487)